KCNJ3: pathway-derived functional interactions
Reactome functional interaction network. Organism: Homo sapiens.

- KCNJ3 is acted on by [catalysis, same complex, shared input] GABBR1, GABBR2, GNG2.
- KCNJ3 is acted on by [catalysis] GNG10, GNG12, GNG3, GNG4, GNG5, GNG7, GNG8, GNGT1, GNGT2.
- KCNJ3 is functionally linked, without direction, to [same complex, shared input] GNB1.